Type: protein
Organism: Homo sapiens

Targets:
1. [this protein] is a component of RAGBC (complex). PMID 20381137
2. [this protein] is a component of RAGBD (complex). PMID 20381137

Regulator: RRAGB
Identifier: Q5VZM2
Protein name: Ras-related GTP-binding protein B